Possible Homo sapiens genes, matched automatically to the figure's text: GPR3, TP53, PRKAG2, PRKAA1, PRKAA2, PRKAB1, PRKAB2, PRKAG1, PRKAG3, IGF1, BRCA1, FASN

Caption: Proposed model of how normal glucose supports breast cancer 1, early onset (BRCA1) function as a metabolic restraint of insulin-like growth factor I (IGF-I) actions. Acetyl CoA carboxylase (ACCA) catalyses a rate-limiting step of the fatty acid synthesis pathway and is partly regulated at a transcriptional level by p53 and post transcriptionally by AMP-activated protein kinase (AMPK) via reversible phosphorylation [,]. Its activity depends on the equilibrium between active (dephosphorylated) and less active (phosphorylated) forms [] and the novel BRCA1 functions in regulating fatty acid synthesis involve binding phosphorylated ACCA and keeping it in this less active form. (A) In high glucose conditions, IGF-I impairs this function by reducing the association between BRCA1 and p-ACCA (S79), resulting in ACCA dephosphorylation and increased activity. Downstream of ACCA, IGF-I increases fatty acid synthase (FASN) abundance, leading to increased fatty acid synthesis to support cell proliferation. (B). In contrast, the association between BRCA1 and p-ACCA (S79) increases in response to IGF-I in normal glucose conditions, resulting in increased ACCA phosphorylation and reduced activity, suggesting that normal glucose support BRCA1 function. Downstream of ACCA, normal glucose conditions inhibit IGF-I-induced upregulation of FASN and consequently, the proliferative responses to IGF-I are reduced. While our conclusions are based on changes in protein abundance and protein–protein interactions, alterations in the fatty acid synthesis pathway would have to be confirmed by actual measurement of enzyme activity or lipids.
Paper: Glucose Concentration in Cell Culture Medium Influences the BRCA1-Mediated Regulation of the Lipogenic Action of IGF-I in Breast Cancer Cells. Moses O. Koobotse, et al. Int J Mol Sci. 2020 Nov;21(22):8674. PMC7698585, Figure 6
Pathway figure: Proposed model of how normal glucose supports breast cancer 1, early onset (BRCA1) function as a metabolic restraint of insulin-like growth factor I (IGF-I) actions
